lipocalin-1
KEGG ortholog K25351
Symbol: LCN1

Functional classification:
- KEGG Orthology (KO) > Not Included in Pathway or Brite > Unclassified: signaling and cellular processes > Signaling proteins

Genes in model organisms:
- Homo sapiens (human): LCN1
- Rattus norvegicus (rat): Lcn1, Vegp2

Cross-references:
- GO: 0004869

References:
- Redl B et al. cDNA cloning and sequencing reveals human tear prealbumin to be a member of the lipophilic-ligand carrier protein superfamily. J Biol Chem 267:20282-7 (1992) PMID:1400345
